Variant: DCX mutation
KEGG variant 1641v1, Homo sapiens
Type: Loss of function
Gene: DCX  neuronal migration protein doublecortin isoform b

[Variations]
  mutations; OmimVar: 300121

[Networks]
  Cytoskeleton in neurons (nt06541)

[Diseases]
  Lissencephaly (H00268)

[References]
  Sapir T et al. Doublecortin mutations cluster in evolutionarily conserved functional domains. Hum Mol Genet 9:703-12 (2000) PMID:10749977
  Couillard-Despres S et al. Mitotic impairment by doublecortin is diminished by doublecortin mutations found in patients. Neurogenetics 5:83-93 (2004) PMID:15045646
